very long chain fatty acid biosynthesis I

Organisms with evidence: Arabidopsis thaliana, Brassica napus, Limnanthes alba
Source: PlantCyc 17.0

Identifier: PWY-5080
Pathway class: Fatty Acid Biosynthesis
Linked pathways: a long-chain acyl-CoA -> stearate biosynthesis II (bacteria and plants)
Expected taxonomic range: Eukaryota
References: PMID 11041893, 8190743, 15277688, 16564093, 10907783, 11341960, 15829606

Summary:
A significant amount of the fatty acids synthesized in animals by the cytosolic enzyme complex fatty acid synthase (FAS) or taken up by the diet are further elongated into very long chain fatty acids (VLCFAs), which are at least 22 carbons in length. VLCFAs are also important in plants, where they are the main constituents of hydrophobic polymers (such as cuticular waxes, seed oils and membrane sphigolipids) that prevent dessication at the leaf surface and provide stability to pollen grains [PMID 15277688]. VLCFAs are synthesized in the endoplasmic reticulum by sequential addition of C2 moieties from malonyl-CoA to preformed C18 acyl groups derived from the de novo fatty acid biosynthesis pathway. Each elongation cycle is composed of 4 reactions, similar to that of de novo fatty acid biosynthesis, condensation of a long-chain acyl-CoA and malonyl-CoA to form a 3-oxoacyl-CoA, reduction to a 3-hydroxyacyl-CoA, dehydration to a trans-2,3-dehydroacyl-CoA, and a final reduction to yield a chain-elongated fatty acyl-CoA [PMID 16564093]. Unlike in de novo fatty acid biosynthesis, malonyl-CoA rather than a malonyl-[acp] is used in the condensing reaction. The elongation cycle is catalyzed by a membrane-bound enzyme complex, the elongase [PMID 10907783], which is composed of four enzymes, 3-ketoacyl-CoA synthase or condensing enzyme [PMID 11341960], 3-ketoacyl-CoA reductase, 3-hydroxyacyl-CoA dehydratase and enoyl-CoA reductase [PMID 15829606]. Substrate and tissue specificity of VLCFAs elongation is determined by the condensing enzyme, which catalyzes the rate-limiting reaction. Both saturated and unsaturated fatty acids are elongated via this pathway. Both NADPH and NADH were shown used as the effective reducing power in the two reduction steps, however in many reported cases NADPH is the 'preferred' reductant (reviewed in [PMID 8190743] and [PMID 16564093]).

Steps:
1. a very-long-chain 2,3,4-saturated fatty acyl CoA + malonyl-CoA => a very-long-chain 3-oxoacyl-CoA + CO2 + coenzyme A (EC 2.3.1.199; RXN-7697)
   enzyme: 3-ketoacyl-CoA synthase [Arabidopsis thaliana], encoded by AT1G04220; evidence: PMID 18786002. Note: Within the very long chain fatty acid elongase gene family, DAISY (At1G04220) is involved in root suberin biosynthesis by supplying chain elongated fatty acids as precursors of aliphatic suberin monomers. Suberin monomers, fatty acids and derivatives with a chain length longer than C20 were significantly reduced in DAISY knockout mutant plants. The mutants had significantly reduced root growth. DAISY is expressed in the root stele, senescing sepals, siliques abscission zones and chalazamicropyle region of seeds. The gene expression is induced by salt, drought and wound stress.
   enzyme: 3-ketoacyl-CoA synthase [Arabidopsis thaliana], encoded by FAE1 (AT4G34520); evidence: PMID 11341960, 7734965, 9263455, 9211877, 16765910, 16449229, 12135493. Note: The seeds of Arabidopsis thaliana contain approximately 28% (w/w of total fatty acids) of very-long-chain fatty acids (VLCFAs), and the most common of those is gondoate (20:1). VLCFAs are synthesized as acyl-CoAs by the endoplasmic reticulum-localized elongase multiprotein complex. The so-called "condensing enzymes" are components of the elongase complex that catalyze the first reaction of the elongase cycle in which the two carbons that originate from malonyl-CoA are condensed to the growing acyl-CoA moiety. Studies have shown that in yeast two different condensing enzymes participate in the elongase complex, each with different specificity for the length of the acyl moiety. In Arabidopsis thaliana there appear to be even more enzymes that fulfil this role. 20 putative genes encoding for such enzymes have been identified. The FAE1 gene from Arabidopsis thaliana encodes a seed-specific elongase condensing enzyme that acts in conjunction with the 3-keto and trans-2,3-enoyl reductases of the elongase system. The enzyme was expressed in Saccharomyces cerevisiae as a His6-N-terminal fusion protein, solubilized, and purified to near homogeneity. The enzyme is active on both saturated and mono-unsaturated acyl-CoAs of 16 and 18 carbons, but its preferred substrate is oleoyl-CoA (C18:1), resulting in the production of CPD-14291 (C20:1) at the end of the cycle ((13Z)-docosenoyl-CoA (C22:1) is a minor product) [PMID 9263455, 12135493, 16765910]. Even though FAE1 is not homologous to the G-15115 and G-15116 enzymes from yeast, expression of the Arabidopsis gene in yeat rescues the lethality of an G-15115/G-15116 yeast double mutant. Introduction of FAE1 alone into tissues of Arabidopsis and tobacco where significant quantities of VLCFAs are not found naturally was sufficient for the production and accumulation of VLCFAs [PMID 9263455].
   enzyme: 3-ketoacyl-CoA synthase [Arabidopsis thaliana], encoded by CER6 (AT1G68530). Note: The seeds of Arabidopsis thaliana contain approximately 28% (w/w of total fatty acids) of very-long-chain fatty acids (VLCFAs), and the most common of those is gondoate (20:1). VLCFAs are synthesized as acyl-CoAs by the endoplasmic reticulum-localized elongase multiprotein complex. The so-called "condensing enzymes" are components of the elongase complex that catalyze the first reaction of the elongase cycle in which the two carbons that originate from malonyl-CoA are condensed to the growing acyl-CoA moiety. Studies have shown that in yeast two different condensing enzymes participate in the elongase complex, each with different specificity for the length of the acyl moiety. In Arabidopsis thaliana there appear to be even more enzymes that fulfil this role. 20 putative genes encoding for such enzymes have been identified. The CER6 gene from Arabidopsis thaliana appears to be involved in the production of C26 and longer VLCFAs for epicuticular waxes. Suppression of the gene in transgenic Arabidopsis plants nearly abolished stem wax accumulation, and resulted in conditional male sterility (the loss of pollen coat lipids can disrupt interactions with the stigma, inhibiting pollen hydration and causing sterility). In addition, the predominant VLCFA wax components found in the mutants were only 24 carbon long, while those found in natural waxes are up to 34 carbons in length, suggesting that CER6 is required for elongation of C24 VLCFAs. Thus, CER6 is believed to be the major condensing enzyme for stem wax and pollen coat lipid biosynthesis. The initial observations were confirmed by expression of the Arabidopsis CER6 gene in S. cerevisiae mutants lacking the indigenous long-chain 3-ketoacyl-CoA synthases. VLCFAs analysis of the complemented mutants detected only C24, C26 and C28 acids. The CER6 gene has been cloned and sequenced, and used for complementation of the original Arabidopsis mutants. CER6 is highly transcribed throughout development, exclusively in the epidermal cells. Light is essential for CER6 transcription, and osmotic stress and the presence of abscisic acid enhance CER6 transcript accumulation.
   enzyme: 3-ketoacyl-CoA synthase [Arabidopsis thaliana], encoded by AT1G25450, AT4G34510, AT5G43760
   enzyme: 3-ketoacyl-CoA synthase [Limnanthes alba], encoded by FAE1; evidence: PMID 10982439. Note: The L. alba FAE1 has a substrate specificity for saturated fatty acyl-CoAs. Ectopic expression of the L. alba FAE1 in soybean resulted in the accumulation of 20:0 and 22:0 fatty acids at the expense of 16:0.
   enzyme: 3-ketoacyl-CoA synthase [Arabidopsis thaliana], encoded by KCS1 (AT1G01120); evidence: PMID 10074711, 9263455, 9211877, 16765910. Note: The seeds of Arabidopsis thaliana contain approximately 28% (w/w of total fatty acids) of very-long-chain fatty acids (VLCFAs), and the most common of those is gondoate (20:1). VLCFAs are synthesized as acyl-CoAs by the endoplasmic reticulum-localized elongase multiprotein complex. The so-called "condensing enzymes" are components of the elongase complex that catalyze the first reaction of the elongase cycle in which the two carbons that originate from malonyl-CoA are condensed to the growing acyl-CoA moiety. Studies have shown that in yeast two different condensing enzymes participate in the elongase complex, each with different specificity for the length of the acyl moiety. In Arabidopsis thaliana there appear to be even more enzymes that fulfil this role. 20 putative genes encoding for such enzymes have been identified. The KCS1 gene from Arabidopsis thaliana was expressed in yeast and its function as a fatty acid elongase condensing enzyme confirmed. In elongation assays performed in yeast microsomes KCS1 showed greatest activity toward C18:0-CoA and had some activity with 20:0, 22:0, and 24:0 substrates. The analysis of a KCS1 mutant demonstrated large decreases in C26 to C30 wax alcohols and aldehydes, showing involvement of the KCS1 gene in very long chain fatty acid and wax biosynthesis in vegetative tissues. When the KCS1 gene was cloned with a His6 tag and purified, it was found that the purified enzyme was most active with 16:0, 16:1, 18:0, and 20:0, but had very little activity with 18:1 and acyl chains longer than C20. Taken together with the earlier findings, KCS1 likely catalyzes early elongation steps in wax biosynthesis.
2. a very-long-chain 3-oxoacyl-CoA + NADPH + H+ => a very-long-chain (3R)-3-hydroxyacyl-CoA + NADP+ (EC 1.1.1.330; RXN-7698)
   enzyme: very-long-chain 3-oxoacyl-CoA reductase [Arabidopsis thaliana], encoded by KCR1 (AT1G67730). Note: Very-long-chain fatty acids (VLCFAs) are synthesized as acyl-CoAs by the endoplasmic reticulum-localized elongase multiprotein complex. The KCR1 gene from Arabidopsis thaliana col is a homolog of the IFA38 gene from the yeast Saccharomyces cerevisiae and encodes one of the elongase proteins - very-long-chain 3-oxoacyl-CoA reductase. Complementation of the yeast IFA38 mutant by the Arabidopsis gene restored heterologous elongase activity similar to the native yeast gene. Complete loss of KCR1 function results in embryo lethality. Suppressed KCR activity, obtained by RNA interference, results in a reduction of cuticular wax load and affects VLCFA composition of sphingolipids, seed triacylglycerols, and root glycerolipids.
3. a very-long-chain (3R)-3-hydroxyacyl-CoA => a very-long-chain (2E)-2-enoyl-CoA + H2O (EC 4.2.1.134; RXN-11750)
   enzyme: very-long-chain 3-hydroxyacyl-CoA dehydratase [Arabidopsis thaliana], encoded by PAS2 (AT5G10480); located in endoplasmic reticulum membrane; evidence: PMID 20145257, 18799749. Note: Very-long-chain fatty acids (VLCFAs) are synthesized as acyl-CoAs by the endoplasmic reticulum-localized elongase multiprotein complex. The PAS2 gene from Arabidopsis thaliana col is a homolog of the PHS1 gene from the yeast Saccharomyces cerevisiae and encodes one of the elongase proteins - very-long-chain 3-hydroxyacyl-CoA dehydratase. Very-long-chain fatty acids are involved in developmental patterning in Arabidopsis. Complete loss of PAS2 is embryo lethal. However, PAS2 mutants that have leaky alleles (that still produce a small amount of wild-type protein) accumulate 3-hydroxy-acyl-CoA intermediates and suffer from developmental defects. The mutants were characterized by a general reduction of VLCFA pools in seed storage triacylglycerols, cuticular waxes, and complex sphingolipids. Expression of yeast PHS1 in the mutant complemented the developmental defects and prevented the accumulation of long chain bases. Conversely, expression of the PAS2 protein in PHS1 yeast mutant eliminated the cytokinesis defects and sphingolipid long chain base overaccumulation that are typical to that mutant. PAS2 is associated in the endoplasmic reticulum with the enoyl-CoA reductase CER10, the fourth enzyme of the elongase complex.
4. a very-long-chain (2E)-2-enoyl-CoA + NADPH + H+ => a very-long-chain 2,3,4-saturated fatty acyl CoA + NADP+ (EC 1.3.1.93; RXN-7711)
   enzyme: enoyl-CoA reductase [Arabidopsis thaliana], encoded by CER10 (AT3G55360). Note: Very-long-chain fatty acids (VLCFAs) are synthesized as acyl-CoAs by the endoplasmic reticulum-localized elongase multiprotein complex. The CER10 gene from Arabidopsis thaliana is a homolog of the G-15113 gene from the yeast Saccharomyces cerevisiae and encodes one of the elongase proteins - very-long-chain enoyl-CoA reductase. Heterologous expression of the Arabidopsis gene in yeast resulted in complementation of the temperature-sensitive phenotype of the yeast G-15113 mutant. The Arabidopsis protein was even shown to interact physically with the Elo2p and Elo3p components of the yeast elongase complex. Analysis of CER10 mutants indicated that the enzyme is required for VLCFAs biosynthesis in the plant. Absence of the enzyme activity resulted in a reduction in the synthesis of all the VLCFA containing lipids, including cuticular waxes, seed triacylglycerols, and sphingolipids. Disruptions in the CER10 gene have profound effects on shoot growth and morphogenesis, largely as a result of the defect in sphingolipids synthesis.

Genes (10): AT1G04220, FAE1, CER6, AT1G25450, KCS1, AT4G34510, AT5G43760, KCR1, PAS2, CER10
